A lipid-related gene of Drosophila melanogaster (LIPID MAPS Proteome Database).

Similarity: Belongs to the annexin family. {ECO:0000305}.
Similarity: Contains 4 annexin repeats. {ECO:0000305}.
GO function: actin binding (ISS); calcium-dependent phospholipid binding (IDA); calcium ion binding (IEA)
GO component: membrane (IC)
Domains: Annexin; Annexin repeat, conserved site; Annexin_repeat

The entry described above is AnxB10, Annexin B10 (Drosophila melanogaster).